# ZFYVE16
Organism: Homo sapiens
Identifier: Q7Z3T8
Protein name: Zinc finger FYVE domain-containing protein 16

Regulation collected from pathway and interaction resources:
1. Binding partners, no direction known: EEA1 [HPRD, SPIKE; PMID 14613930]; PPP1CA [HINT, HPRD, IntAct, Lit-BM-17, SPIKE; PMID 33961781, 15231748, 26186194, 16189514]; RNF11 [HPRD, SPIKE; PMID 15231748, 16189514]; SMAD4 [InnateDB, NetPath; PMID 17272273]; TGFBR1 [InnateDB, NetPath; PMID 17272273]; TOM1 [HINT, HPRD, IntAct, Lit-BM-17; PMID 14613930, 33961781]

Intercellular roles and location: intracellular
NetPath pathways: Epidermal growth factor receptor (EGFR); Transforming growth factor beta (TGF-beta) receptor